Gltp, glycolipid transfer protein (Rattus norvegicus)
=====================================================

Lipid-related gene in the LIPID MAPS Proteome Database (LMP013028). Gene ID 288707. UniProt B0BNM9.

Synonyms: RGD1564442;
Alternate names: glycolipid transfer protein;
Map Location: 12q16
Function: Accelerates the intermembrane transfer of various glycolipids. Catalyzes the transfer of various glycosphingolipids between membranes but does not catalyze the transfer of phospholipids. May be involved in the intracellular translocation of glucosylceramides (By similarity)
Similarity: Belongs to the GLTP family
Subcellular Location: Cytoplasm .
Subunit: Monomer
GO function: glycolipid binding (IEA); glycolipid transporter activity (IEA)
GO component: cytoplasm (IEA); extracellular vesicular exosome (IEA)
Domains: Glycolipid transfer protein domain